MNXR150842: fumitremorgin C monooxygenase

Reaction: fumitremorgin C (MNXM1100354) + 2 a reduced flavin (MNXM728238) + 2 O2 (MNXM735438) = 12alpha,13alpha-dihydroxyfumitremorgin C (MNXM1100355) + 2 an oxidized flavin (MNXM729100) + 2 H2O (WATER)
Not balanced or not checked.
Compounds:
- fumitremorgin C (MNXM1100354; chebi:72763), C22H25N3O3, charge 0, SMILES COC1=CC=C2C(=C1)NC1=C2C[C@H]2C(=O)N3CCC[C@H]3C(=O)N2[C@H]1C=C(C)C
- a reduced flavin (MNXM728238; chebi:62787), C12H11N4O2*, charge 0, SMILES [*]N1C2=CC(C)=C(C)C=C2NC2=C1NC(=O)NC2=O
- O2 (MNXM735438; chebi:15379), O2, charge 0, SMILES O=O
- 12alpha,13alpha-dihydroxyfumitremorgin C (MNXM1100355; chebi:72764), C22H25N3O5, charge 0, SMILES COC1=CC=C2C(=C1)NC1=C2[C@H](O)[C@@]2(O)C(=O)N3CCC[C@H]3C(=O)N2[C@H]1C=C(C)C
- an oxidized flavin (MNXM729100; chebi:60531), C12H8N4O2*, charge -1, SMILES [*]N1C2=CC(C)=C(C)C=C2N=C2C(=O)[N-]C(=O)N=C21
- H2O (WATER; mnx:WATER), H2O, charge 0, SMILES [H]O[H]
EC numbers: 1.14.14.119 (fumitremorgin C monooxygenase)

The same reaction in each source database:
- MetaCyc RXN-14414: fumitremorgin C + 2 a reduced [NADPH-hemoprotein reductase] + 2 dioxygen => 12alpha,13alpha-dihydroxyfumitremorgin C + 2 an oxidized [NADPH-hemoprotein reductase] + 2 H2O
